L-isoleucine biosynthesis in Bordetella bronchiseptica (strain ATCC BAA-588 / NCTC 13252 / RB50) (Alcaligenes bronchisepticus)

Class: Amino-acid biosynthesis

Sub-pathway: L-isoleucine from 2-oxobutanoate
Step 2 of 4: Ketol-acid reductoisomerase (NADP(+)), gene ilvC (BB3885), UniProt Q7WCP6, EC 1.1.1.86
  (2R)-2,3-dihydroxy-3-methylbutanoate + NADP(+) = (2S)-2-acetolactate + NADPH + H(+) [RHEA:22068]
  (2R,3R)-2,3-dihydroxy-3-methylpentanoate + NADP(+) = (S)-2-ethyl-2-hydroxy-3-oxobutanoate + NADPH + H(+) [RHEA:13493]
  Cofactors: Mg(2+)
  Evidence for the pathway: by sequence model
Step 3 of 4: Dihydroxy-acid dehydratase 1, gene ilvD1 (BB0431), UniProt Q7WQA2, EC 4.2.1.9
  (2R)-2,3-dihydroxy-3-methylbutanoate => 3-methyl-2-oxobutanoate + H2O [RHEA:24809]
  (2R,3R)-2,3-dihydroxy-3-methylpentanoate => (S)-3-methyl-2-oxopentanoate + H2O [RHEA:27694]
  Cofactors: [2Fe-2S] cluster, Mg(2+)
  Function: Functions in the biosynthesis of branched-chain amino acids. Catalyzes the dehydration of (2R,3R)-2,3-dihydroxy-3-methylpentanoate (2,3-dihydroxy-3-methylvalerate) into 2-oxo-3-methylpentanoate (2-oxo-3-methylvalerate) and of (2R)-2,3-dihydroxy-3-methylbutanoate (2,3-dihydroxyisovalerate) into 2-oxo-3-methylbutanoate (2-oxoisovalerate), the penultimate precursor to L-isoleucine and L-valine, respectively.
  Evidence for the pathway: by sequence model
Step 3 of 4: Dihydroxy-acid dehydratase 2, gene ilvD2 (BB2446), UniProt Q7WJP7, EC 4.2.1.9
  (2R)-2,3-dihydroxy-3-methylbutanoate => 3-methyl-2-oxobutanoate + H2O [RHEA:24809]
  (2R,3R)-2,3-dihydroxy-3-methylpentanoate => (S)-3-methyl-2-oxopentanoate + H2O [RHEA:27694]
  Cofactors: [2Fe-2S] cluster, Mg(2+)
  Function: Functions in the biosynthesis of branched-chain amino acids. Catalyzes the dehydration of (2R,3R)-2,3-dihydroxy-3-methylpentanoate (2,3-dihydroxy-3-methylvalerate) into 2-oxo-3-methylpentanoate (2-oxo-3-methylvalerate) and of (2R)-2,3-dihydroxy-3-methylbutanoate (2,3-dihydroxyisovalerate) into 2-oxo-3-methylbutanoate (2-oxoisovalerate), the penultimate precursor to L-isoleucine and L-valine, respectively.
  Evidence for the pathway: by sequence model
Step 3 of 4: Dihydroxy-acid dehydratase 3, gene ilvD3 (BB4216), UniProt Q7WFQ5, EC 4.2.1.9
  (2R)-2,3-dihydroxy-3-methylbutanoate => 3-methyl-2-oxobutanoate + H2O [RHEA:24809]
  (2R,3R)-2,3-dihydroxy-3-methylpentanoate => (S)-3-methyl-2-oxopentanoate + H2O [RHEA:27694]
  Cofactors: [2Fe-2S] cluster, Mg(2+)
  Evidence for the pathway: by sequence model
